MHC antigen processing and presentation adapted from cellular and immunobiological textbooks by Janeway  and Abbas et al
T cell receptor sequence clustering and antigen specificity. Milena Vujovic, et al. Comput Struct Biotechnol J. 2020;18:2166-2173. PMC7473833, F1

Schematic representation of MHC antigen processing and presentation adapted from cellular and immunobiological textbooks by Janeway and Abbas et al. . The MHC class I or II antigen presenting molecule comes into contact with CD8+ or CD4+ T cells, respectively. The binding to the T cell receptor (TCR), which induces T cell activation, is aided by the CD8 or CD4 protein, for MHC class I or II binding mechanisms, respectively. In both figures black arrows follow MHC synthesis and antigen presentation pathways. Red arrows follow antigen processing: solid - foreign-antigen direct presentation pathway; dashed - self-antigen direct presentation pathway; dotted - foreign antigen cross-presentation. A. MHC class I antigen processing and presentation. MHCI synthesis is started off by the ribosomes in the endoplasmic reticulum (ER). Additional incorporation of β2-microglobulin into the MHCI structure is aided by a transitional complex with the auxiliary protein calnexin. To protect from unsolicited interactions, the newly synthesised MHCI is complexed with calreticulin and ERp57, and subsequently to tapasin which will assist in epitope binding. Upon transporter associated with antigen processing (TAP) protein activation antigens come through into the ER and simultaneously the MHCI-tapasin-calreticulin complex releases ERp57 and widens the peptide binding cleft which allows for binding of compatible epitopes. The loaded complex is released from ER by endosome encapsulation and transported to the cell membrane to be expressed on cell surface. Foreign and self antigen processing. Some pathogens survive internalisation and continue to produce proteins in the cytosol. Alternatively, pathogens may be internalised along with their protein product. These proteins are degraded by the proteosome into peptide fragments, epitopes, and sent to the ER for peptide-MHCI assembly and presentation. Foreign epitopes are shown in orange. Self proteins follow a similar pathway of proteosomal degradation and are sent to the ER for peptide-MHC assembly and self presentation. Self epitopes are shown in blue. All nucleated cells express MHCI and follow these pathways for endogenous antigen presentation. Cross-presentation. Exogenous antigens are usually presented on MHCII expressing cells. In order to allow for MHCI presentation of exogenous antigens specialised cells process pathogens as in the MHCII pathway, but present on MHCI complexes. Several pathways might be involved in this process. The pathogen is first internalised and enzymatically degraded in the phagolysosome. The lysosome containing peptide antigens then comes into contact with synthesised MHCI molecule and form the peptide-MHCI complex. One possible pathway is that the generated antigens are transported from the lysosome, through TAP and are loaded onto the MHCI in the ER, following which they are expressed on the cell surface. Another pathway might include a vesicular loading compartment detaching from the ER, carrying the synthesised MHCI molecule, and merging with the epitope carrying lysososme. Upon merging the epitopes could load onto the MHCI and express onto the cell surface. B. MHC class II antigen processing and presentation. Pathogens are phagocytosed into the cell interior. Upon merging with a lysosome, proteases cleave the pathogen into short peptide fragments - foreign epitopes, here shown in red. The same fate befalls the cells own proteins as they undergo degradation by the autophagosome, leaving a phagosome containing short peptides - self epitopes, here shown in blue. Meanwhile, the MHCII protein is synthesised by ribosomes in the ER. Upon assembly, MHCII binds invariant chain, Ii protein. It prevents any unwanted protein binding to the MHCII complex in the ER. The Ii chaperones MHCII out of ER in an endosome. In the endosome, due to slightly acidic conditions the Ii protein degrades leaving class II associated invariant chain peptide, CLIP fragment bound in the MHCII cleft. Upon merging with a epitope containing phagosome, the MHCII comes into contact with foreign and self antigen fragments. Upon binding the peptide-MHCII complex is expressed on the cell surface where it is able to bind CD4+ T cells. (For interpretation of the references to colour in this figure legend, the reader is referred to the web version of this article.)
